Category: sarcoplasmic reticulum membrane
Organism: Homo sapiens
Source: Ramilowski location, location

Members (18):
- ART1, ATP2A1, ATP2A2, ATP2A3, CAMK2B, CAMK2D, CAMK2G, JPH1, JPH2, RYR1, RYR2, RYR3, SLN, SRI, SYNE2, TMEM109, TMEM38A, TRDN